Organism: Homo sapiens
Source: DisGeNet, disease

Members (8):
1. CSF2, CSF3, IL10, IL1B, IL1RN, MTHFR, TFF3, TGFA

Category: Inflammatory disease of mucous membrane